citronellal
Uraba lugens, Comparative Toxicogenomics Database, MeSH C108217

Effects on cell and tissue processes:
- citronellal results in increased detection of host, in Sensilla, Olfactory Receptor Neurons (PMID 25937382)
- citronellal results in increased olfactory behavior, in Sensilla, Olfactory Receptor Neurons (PMID 25937382)
- [citronellal results in increased sensory perception of chemical stimulus] which results in increased positive regulation of neuronal action potential, in Sensilla, Olfactory Receptor Neurons (PMID 25937382)
- citronellal results in increased sensory perception of chemical stimulus, in Sensilla, Olfactory Receptor Neurons (PMID 25937382)
